Pathway figure: Amino Acid Trafficking and Skeletal Muscle Protein Synthesis: A Case of Supply and Demand
Paper: Amino Acid Trafficking and Skeletal Muscle Protein Synthesis: A Case of Supply and Demand. James P. White. Front Cell Dev Biol. 2021;9:656604. PMC8201612, F2
Possible Homo sapiens genes, matched automatically to the figure's text: IGF1, IRS1, RHEB, TSC2, TSC1, PDK1, DEPTOR, MTOR, MLST8, RICTOR, GSK3B, ELF2

Caption: IGF-1/Akt signaling. The binding of growth factors such as IGF-1 and insulin activates receptor tyrosine kinases (RTKs), which recruits and activates IRS-1. IRS-1 then activates phosphatidylinositol-4,5-bisphosphate 3-kinase (PI3K), which consists of a regulator subunit (p85) and a catalytic subunit (p110). PI3K generates phosphoinositide 3,4, 5-phosphate (PIP3). PIP3 recruits and activates PDK1 and Akt. In addition to PIP3 signaling, mTORC2 can also phosphorylate and activate Akt. From there, Akt can signal through both mTORC1 and eIF2 pathways to increase protein synthesis. Akt can phosphorylate and inactivate GSK-3β, which is an inhibitor of the eIF2 complex. Akt can also activate the mTORC1 complex through inactivation of TSC1/2 and PRAS40. AMPK is a negative regulator of the IGF-1/Akt pathway, inhibiting mTORC1 activity through activation of the TSC1/2 complex and direct inhibition of mTORC1.
